Reactions and enzymes of one metabolic pathway
- chlorophyll synthase (EC 2.5.1.62) [Arabidopsis thaliana CHLG]: chlorophyllide a + phytyl diphosphate = chlorophyll a + diphosphate
   note: natural substrates
   ids: KEGG R06284; MetaCyc RXN1F-66; BRENDA BR47669
- 3,8-divinyl protochlorophyllide a 8-vinyl-reductase (NADPH) (EC 1.3.1.75) [Arabidopsis thaliana DVR]; 3,8-divinyl protochlorophyllide a 8-vinyl-reductase (ferredoxin) (EC 1.3.7.13); chlorophyllide a reductase (EC 1.3.7.15): 3,8-divinyl chlorophyllide a + reduced ferredoxin [iron-sulfur] cluster + H+ = chlorophyllide a + oxidized ferredoxin [iron-sulfur] cluster
   note: natural substrates, generic, protein
   ids: MetaCyc RXN-17491; BRENDA BS442182
Gene names in square brackets are Swiss-Prot proteins with that EC number.

Pathway: chlorophyll a biosynthesis III (MetaCyc pathway; reactions matched in BKMS-react)